Shc1: innate immunity interactions
Curated in InnateDB. Organism: Mus musculus.

- Shc1 physically associates with Ptpn11 (physical association). anti bait coimmunoprecipitation, fibroblast, basophilic leukemia cell line, PMID 17579026
- Shc1 physically associates with Ptpn6 (physical association). anti bait coimmunoprecipitation, fibroblast, basophilic leukemia cell line, PMID 17579026